Pathway figure: Plasticity of Arterial and Venous Endothelial Cell Identity – Some Nerve!
Paper: Plasticity of Arterial and Venous Endothelial Cell Identity – Some Nerve!. Basak Icli, et al. Circ Res. 2016 Aug 19;119(5):574-576. PMC4995061, F1
Automatic matches of the figure's words to Homo sapiens gene names (unchecked): NRP1, EFNB2, EPHB4

Caption: Norepinephrine, a catecholamine synthesized and released by the sympathetic nervous system, binds and activates α1 and α2 adrenergic receptors (α1R and α2R) on target cells. This process results in the recruitment of the G proteins Gq and Gi and subsequent downstream activation of phospholipase-C (PLC) by α1R or inhibition of adenylate cyclase/protein kinase A (PKA) signaling pathways by α2R, effects that both promote ERK activation. α1R- and α2R-mediated activation of ERK induces arterial gene programming, in part, through increasing the expression of EfnB2, Dll4, Nrp1 and negatively regulating the expression of venous-associated genes EphB4, CoupTFII, and Apj. VEGF-mediated ERK activation is also known to positively regulate arterial endothelial cell fate, although how sympathetic innervation interacts with this pathway is not clear.
